Organism: Thermococcus onnurineus (strain NA1)

Sub-pathway: D-glyceraldehyde 3-phosphate and glycerone phosphate from D-glucose
Step 2 of 4: Glucose-6-phosphate isomerase, gene pgiA (TON_0247), UniProt B6YT45, EC 5.3.1.9
  alpha-D-glucose 6-phosphate = beta-D-fructose 6-phosphate [RHEA:11816]
  Location: Cytoplasm
  Evidence for the pathway: by sequence model

Sub-pathway: pyruvate from D-glyceraldehyde 3-phosphate
Step 1 of 5: Glyceraldehyde-3-phosphate dehydrogenase, gene gap (TON_0639), UniProt B6YUU0, EC 1.2.1.59
  D-glyceraldehyde 3-phosphate + phosphate + NADP(+) = (2R)-3-phospho-glyceroyl phosphate + NADPH + H(+) [RHEA:10296]
  D-glyceraldehyde 3-phosphate + phosphate + NAD(+) = (2R)-3-phospho-glyceroyl phosphate + NADH + H(+) [RHEA:10300]
  Location: Cytoplasm
  Evidence for the pathway: by sequence model
Step 2 of 5: Phosphoglycerate kinase, gene pgk (TON_0990), UniProt B6YWL5, EC 2.7.2.3
  (2R)-3-phosphoglycerate + ATP = (2R)-3-phospho-glyceroyl phosphate + ADP [RHEA:14801]
  Location: Cytoplasm
  Evidence for the pathway: by sequence model
Step 4 of 5: Enolase, gene eno (TON_1613), UniProt B6YUB8, EC 4.2.1.11
  (2R)-2-phosphoglycerate = phosphoenolpyruvate + H2O [RHEA:10164]
  Cofactors: Mg(2+)
  Location: Cytoplasm. Secreted. Cell surface
  Evidence for the pathway: by sequence model

Pathway: glycolysis (carbohydrate degradation) in Thermococcus onnurineus (strain NA1).
